# acetylcholine
Type: small molecule
Organism: Homo sapiens
Identifier: CHEBI:15355

Targets:
acetylcholine (small molecule) up-regulates the activity of CHRM1 by chemical activation. PMID 9224827, PMID 31160049
acetylcholine (small molecule) up-regulates the activity of CHRM2 by chemical activation. PMID 31160049, PMID 9224827
acetylcholine (small molecule) up-regulates the activity of CHRM3 by chemical activation. PMID 9224827, PMID 31160049
acetylcholine (small molecule) up-regulates the activity of CHRM4 by chemical activation. PMID 31160049, PMID 9224827
acetylcholine (small molecule) up-regulates the activity of CHRM5 by chemical activation. PMID 31160049
acetylcholine (small molecule) up-regulates the activity of CHRNA7 by chemical activation. PMID 27167578
acetylcholine (small molecule) up-regulates the activity of CHRNB3 by chemical activation. PMID 28901280
acetylcholine (small molecule) up-regulates the activity of Muscle-type nicotinic acetylcholine receptor complex, alpha1-beta1-delta-epsilon (complex) by chemical activation. PMID 15701510
acetylcholine (small molecule) up-regulates the activity of Muscle-type nicotinic acetylcholine receptor complex, alpha1-beta1-delta-gamma (complex) by chemical activation. PMID 15701510
acetylcholine (small molecule) up-regulates the activity of Neuronal nicotinic acetylcholine receptor complex, 3xalpha4-2xbeta2 (complex) by chemical activation. PMID 25460185
acetylcholine (small molecule) up-regulates the activity of Neuronal nicotinic acetylcholine receptor complex, alpha3-alpha5-beta2 (complex) by chemical activation. PMID 25460185
acetylcholine (small molecule) up-regulates the activity of Neuronal nicotinic acetylcholine receptor complex, alpha3-alpha5-beta4 (complex) by chemical activation. PMID 25460185
acetylcholine (small molecule) up-regulates the activity of Neuronal nicotinic acetylcholine receptor complex, alpha3-alpha6-beta2-beta3 (complex) by chemical activation. PMID 25460185
acetylcholine (small molecule) up-regulates the activity of Neuronal nicotinic acetylcholine receptor complex, alpha3-alpha6-beta4 (complex) by chemical activation. PMID 25460185
acetylcholine (small molecule) up-regulates the activity of Neuronal nicotinic acetylcholine receptor complex, alpha4-alpha5-beta2 (complex) by chemical activation. PMID 25460185
acetylcholine (small molecule) up-regulates the activity of Neuronal nicotinic acetylcholine receptor complex, alpha7-beta2 (complex) by chemical activation. PMID 25460185